Complex: TCL1 homotrimer
Species: Homo sapiens
Database: CORUM
Description: TCL1 forms trimers which associate with AKT1 and binds to AKT PH domain. TCL1 increases Akt kinase activity and as a consequence enhances substrate phosphorylation. It stabilizes the mitochondrial transmembrane potential and enhances cell proliferation and survival. TCL1 (114 aa) has a predicted molecular weight of 14 kDa and the protein has a unique symmetrical beta-barrel structure.
Synonyms: TCL1A homotrimer complex
Functions: kinase activator activity
Cell line: HEK293T cells
Purification: coimmunoprecipitation; proteinchip(r) on a surface-enhanced laser desorption/ionization
Reference: PMID 10983986

Subunits (1):
- TCL1A (TCL1 family AKT coactivator A): T-cell leukemia/lymphoma protein 1A; 3 copies
